Dexamethasone (part 3 of 23)
Mus musculus, Comparative Toxicogenomics Database, MeSH D003907

- [Dexamethasone co-treated with Rosiglitazone co-treated with 1-Methyl-3-isobutylxanthine co-treated with INS1 protein] results in decreased expression of CACNA2D1 mRNA (PMID 16054899)
- [Dexamethasone co-treated with Rosiglitazone co-treated with 1-Methyl-3-isobutylxanthine co-treated with INS1 protein] results in decreased expression of CALML4 mRNA (PMID 16054899)
- EGF protein inhibits the reaction [[Dexamethasone co-treated with Rosiglitazone co-treated with 1-Methyl-3-isobutylxanthine co-treated with INS1 protein] results in decreased expression of CALML4 mRNA] (PMID 16054899)
- Tetrachlorodibenzodioxin inhibits the reaction [[Dexamethasone co-treated with Rosiglitazone co-treated with 1-Methyl-3-isobutylxanthine co-treated with INS1 protein] results in decreased expression of CALML4 mRNA] (PMID 16054899)
- [Dexamethasone co-treated with Curcumin] inhibits the reaction [[Ovalbumin co-treated with lipopolysaccharide, Escherichia coli O111 B4] results in increased cleavage of CASP1 protein] (PMID 34998855)
- [Dexamethasone co-treated with Curcumin] inhibits the reaction [[Ovalbumin co-treated with lipopolysaccharide, Escherichia coli O111 B4] results in increased expression of CASP1 mRNA] (PMID 34998855)
- Dexamethasone inhibits the reaction [Lipopolysaccharides results in increased cleavage of CASP1 protein] (PMID 30102002)
- Dexamethasone inhibits the reaction [Lipopolysaccharides results in increased expression of CASP1 protein] (PMID 32687258)
- 2-(4-morpholinyl)-8-phenyl-4H-1-benzopyran-4-one inhibits the reaction [echinacoside inhibits the reaction [Dexamethasone results in increased cleavage of CASP3 protein]] (PMID 38336255)
- aspartyl-glutamyl-valyl-aspartal inhibits the reaction [Dexamethasone results in increased activity of CASP3 protein] (PMID 14718643)
- CDKN1A protein affects the reaction [Dexamethasone results in increased cleavage of CASP3 protein] (PMID 28940008)
- Dexamethasone inhibits the reaction [lipopolysaccharide, Escherichia coli O111 B4 results in increased expression of CASP3 mRNA] (PMID 38729284)
- Dexamethasone inhibits the reaction [lipopolysaccharide, Escherichia coli O111 B4 results in increased expression of CASP3 protein] (PMID 38729284)
- Dexamethasone inhibits the reaction [TNF protein results in increased activity of CASP3 protein] (PMID 10919278)
- echinacoside inhibits the reaction [Dexamethasone results in increased cleavage of CASP3 protein] (PMID 38336255)
- Mifepristone inhibits the reaction [Dexamethasone results in increased activity of CASP3 protein] (PMID 16644695)
- MK 2206 inhibits the reaction [Dexamethasone results in increased cleavage of CASP3 protein] (PMID 30878453)
- naringin inhibits the reaction [Dexamethasone results in increased cleavage of CASP3 protein] (PMID 30878453)
- Spermine inhibits the reaction [Dexamethasone results in increased activity of CASP3 protein] (PMID 11399061)
- [benzyloxycarbonyl-isoleucyl-glutamyl-threonyl-aspartic acid fluoromethyl ketone results in decreased activity of CASP8 protein] inhibits the reaction [Dexamethasone results in increased expression of TSC22D3 mRNA] (PMID 20671745)
- [benzyloxycarbonyl-isoleucyl-glutamyl-threonyl-aspartic acid fluoromethyl ketone results in decreased activity of CASP8 protein] inhibits the reaction [Dexamethasone results in increased expression of TSC22D3 protein] (PMID 20671745)
- benzyloxycarbonylleucyl-leucyl-leucine aldehyde inhibits the reaction [[benzyloxycarbonyl-isoleucyl-glutamyl-threonyl-aspartic acid fluoromethyl ketone results in decreased activity of CASP8 protein] inhibits the reaction [Dexamethasone results in increased expression of TSC22D3 protein]] (PMID 20671745)
- CASP8 protein promotes the reaction [Dexamethasone results in increased expression of TSC22D3 protein] (PMID 20671745)
- lactacystin inhibits the reaction [[benzyloxycarbonyl-isoleucyl-glutamyl-threonyl-aspartic acid fluoromethyl ketone results in decreased activity of CASP8 protein] inhibits the reaction [Dexamethasone results in increased expression of TSC22D3 protein]] (PMID 20671745)
- Spermine inhibits the reaction [Dexamethasone results in increased activity of CASP8 protein] (PMID 11399061)
- 2-(4-morpholinyl)-8-phenyl-4H-1-benzopyran-4-one inhibits the reaction [echinacoside inhibits the reaction [Dexamethasone results in increased cleavage of CASP9 protein]] (PMID 38336255)
- echinacoside inhibits the reaction [Dexamethasone results in increased cleavage of CASP9 protein] (PMID 38336255)
- Spermine inhibits the reaction [Dexamethasone results in increased activity of CASP9 protein] (PMID 11399061)
- [Dexamethasone co-treated with Rosiglitazone co-treated with 1-Methyl-3-isobutylxanthine co-treated with INS1 protein] results in increased expression of CAT mRNA (PMID 16054899)
- Dexamethasone inhibits the reaction [lipopolysaccharide, Escherichia coli O111 B4 results in decreased expression of CAT protein] (PMID 38729284)
- Dexamethasone inhibits the reaction [Lipopolysaccharides results in decreased activity of CAT protein] (PMID 26363199, 37177863, 38511873)
- Dexamethasone inhibits the reaction [Paraquat results in increased activity of CAT protein] (PMID 21801858)
- [Dexamethasone co-treated with Rosiglitazone co-treated with 1-Methyl-3-isobutylxanthine co-treated with INS1 protein] results in decreased expression of CAV1 mRNA (PMID 16054899)
- [octanoic acid co-treated with Dexamethasone] results in increased expression of CAV1 protein (PMID 14984747)
- [SB 203580 results in decreased activity of MAPK14 protein] inhibits the reaction [[octanoic acid co-treated with Dexamethasone] results in increased expression of CAV1 protein] (PMID 14984747)
- apicidin inhibits the reaction [Dexamethasone results in increased expression of CAVIN2 mRNA] (PMID 23946490)
- Valproic Acid inhibits the reaction [Dexamethasone results in increased expression of CAVIN2 mRNA] (PMID 23946490)
- Dexamethasone inhibits the reaction [Antigens, Dermatophagoides results in increased expression of CCL11 mRNA] (PMID 31751647)
- [Dexamethasone co-treated with Rosiglitazone co-treated with 1-Methyl-3-isobutylxanthine co-treated with INS1 protein] results in increased expression of CCL17 mRNA (PMID 16054899)
- TNF protein inhibits the reaction [[Zinc co-treated with Nickel co-treated with Cobalt co-treated with 1-Methyl-3-isobutylxanthine co-treated with Dexamethasone co-treated with INS1 protein] results in increased expression of CCL17 mRNA] (PMID 23503329)
- [Zinc co-treated with Nickel co-treated with Cobalt co-treated with 1-Methyl-3-isobutylxanthine co-treated with Dexamethasone co-treated with INS1 protein] results in increased expression of CCL17 mRNA (PMID 23503329)
- TNF protein inhibits the reaction [[Zinc co-treated with Nickel co-treated with Cobalt co-treated with 1-Methyl-3-isobutylxanthine co-treated with Dexamethasone co-treated with INS1 protein] results in increased expression of CCL19 mRNA] (PMID 23503329)
- [Zinc co-treated with Nickel co-treated with Cobalt co-treated with 1-Methyl-3-isobutylxanthine co-treated with Dexamethasone co-treated with INS1 protein] results in increased expression of CCL19 mRNA (PMID 23503329)
- 15-deoxy-delta(12,14)-prostaglandin J2 inhibits the reaction [[Dexamethasone binds to NR3C1 protein] which results in decreased expression of CCL2 protein] (PMID 15187150)
- [Amiodarone co-treated with Dexamethasone] results in increased expression of CCL2 mRNA (PMID 25900201)
- [Dexamethasone binds to NR3C1 protein] which results in decreased expression of CCL2 protein (PMID 15187150)
- [Dexamethasone co-treated with Rosiglitazone co-treated with 1-Methyl-3-isobutylxanthine co-treated with INS1 protein] results in decreased expression of CCL2 mRNA (PMID 16054899)
- Dexamethasone inhibits the reaction [Antigens, Dermatophagoides results in increased expression of CCL2 mRNA] (PMID 31751647)
- Dexamethasone inhibits the reaction [Lipopolysaccharides results in increased expression of CCL2 protein] (PMID 27568862, 33140555)
- [[INS protein co-treated with 1-Methyl-3-isobutylxanthine co-treated with Dexamethasone] affects the susceptibility to Ethanol] which results in increased secretion of CCL2 protein (PMID 32171850)
- [[INS protein co-treated with 1-Methyl-3-isobutylxanthine co-treated with Dexamethasone] affects the susceptibility to GHRL protein] which results in increased secretion of CCL2 protein (PMID 32171850)
- [Tetrachlorodibenzodioxin co-treated with EGF protein] inhibits the reaction [[Dexamethasone co-treated with Rosiglitazone co-treated with 1-Methyl-3-isobutylxanthine co-treated with INS1 protein] results in decreased expression of CCL2 mRNA] (PMID 16054899)
- Tetrachlorodibenzodioxin inhibits the reaction [[Dexamethasone co-treated with Rosiglitazone co-treated with 1-Methyl-3-isobutylxanthine co-treated with INS1 protein] results in decreased expression of CCL2 mRNA] (PMID 16054899)
- TNF protein promotes the reaction [[Zinc co-treated with Nickel co-treated with Cobalt co-treated with 1-Methyl-3-isobutylxanthine co-treated with Dexamethasone co-treated with INS1 protein] results in decreased expression of CCL2 mRNA] (PMID 23503329)
- [Zinc co-treated with Nickel co-treated with Cobalt co-treated with 1-Methyl-3-isobutylxanthine co-treated with Dexamethasone co-treated with INS1 protein] results in decreased expression of CCL2 mRNA (PMID 23503329)
- TNF protein promotes the reaction [[Zinc co-treated with Nickel co-treated with Cobalt co-treated with 1-Methyl-3-isobutylxanthine co-treated with Dexamethasone co-treated with INS1 protein] results in decreased expression of CCL20 mRNA] (PMID 23503329)
- [Zinc co-treated with Nickel co-treated with Cobalt co-treated with 1-Methyl-3-isobutylxanthine co-treated with Dexamethasone co-treated with INS1 protein] results in decreased expression of CCL20 mRNA (PMID 23503329)
- [Zinc co-treated with Nickel co-treated with Cobalt co-treated with 1-Methyl-3-isobutylxanthine co-treated with Dexamethasone co-treated with INS1 protein] results in increased expression of CCL24 mRNA (PMID 23503329)
- [Zinc co-treated with Nickel co-treated with Cobalt co-treated with 1-Methyl-3-isobutylxanthine co-treated with Dexamethasone co-treated with INS1 protein] results in increased expression of CCL25 mRNA (PMID 23503329)
- [Zinc co-treated with Nickel co-treated with Cobalt co-treated with 1-Methyl-3-isobutylxanthine co-treated with Dexamethasone co-treated with INS1 protein] results in increased expression of CCL27 mRNA (PMID 23503329)
- Dexamethasone inhibits the reaction [Lipopolysaccharides results in increased expression of CCL3 mRNA] (PMID 16880258)
- Dexamethasone inhibits the reaction [Lipopolysaccharides results in increased expression of CCL3 protein] (PMID 27568862)
- DUSP1 gene mutant form inhibits the reaction [Dexamethasone inhibits the reaction [Lipopolysaccharides results in increased expression of CCL3 mRNA]] (PMID 16880258)
- Dexamethasone inhibits the reaction [Antigens, Dermatophagoides results in increased expression of CCL5 mRNA] (PMID 31751647)
- Dexamethasone inhibits the reaction [TNF protein results in increased expression of CCL5 mRNA] (PMID 10495789)
- Dexamethasone inhibits the reaction [TNF protein results in increased expression of CCL5 protein] (PMID 10495789)
- [Zinc co-treated with Nickel co-treated with Cobalt co-treated with 1-Methyl-3-isobutylxanthine co-treated with Dexamethasone co-treated with INS1 protein] results in decreased expression of CCL5 mRNA (PMID 23503329)
- [Dexamethasone co-treated with Rosiglitazone co-treated with 1-Methyl-3-isobutylxanthine co-treated with INS1 protein] results in decreased expression of CCL7 mRNA (PMID 16054899)
- TNF protein promotes the reaction [[Zinc co-treated with Nickel co-treated with Cobalt co-treated with 1-Methyl-3-isobutylxanthine co-treated with Dexamethasone co-treated with INS1 protein] results in decreased expression of CCL7 mRNA] (PMID 23503329)
- [Zinc co-treated with Nickel co-treated with Cobalt co-treated with 1-Methyl-3-isobutylxanthine co-treated with Dexamethasone co-treated with INS1 protein] results in decreased expression of CCL7 mRNA (PMID 23503329)
- Dexamethasone inhibits the reaction [Lipopolysaccharides results in increased expression of CCL8 mRNA] (PMID 22185406)
- TNF protein promotes the reaction [[Zinc co-treated with Nickel co-treated with Cobalt co-treated with 1-Methyl-3-isobutylxanthine co-treated with Dexamethasone co-treated with INS1 protein] results in decreased expression of CCL8 mRNA] (PMID 23503329)
- [Zinc co-treated with Nickel co-treated with Cobalt co-treated with 1-Methyl-3-isobutylxanthine co-treated with Dexamethasone co-treated with INS1 protein] results in decreased expression of CCL8 mRNA (PMID 23503329)
- TNF protein promotes the reaction [[Zinc co-treated with Nickel co-treated with Cobalt co-treated with 1-Methyl-3-isobutylxanthine co-treated with Dexamethasone co-treated with INS1 protein] results in decreased expression of CCL9 mRNA] (PMID 23503329)
- [Zinc co-treated with Nickel co-treated with Cobalt co-treated with 1-Methyl-3-isobutylxanthine co-treated with Dexamethasone co-treated with INS1 protein] results in decreased expression of CCL9 mRNA (PMID 23503329)
- [Dexamethasone co-treated with Rosiglitazone co-treated with 1-Methyl-3-isobutylxanthine co-treated with INS1 protein] results in decreased expression of CCN5 mRNA (PMID 16054899)
- [Tetrachlorodibenzodioxin co-treated with EGF protein] inhibits the reaction [[Dexamethasone co-treated with Rosiglitazone co-treated with 1-Methyl-3-isobutylxanthine co-treated with INS1 protein] results in decreased expression of CCN5 mRNA] (PMID 16054899)
- Tetrachlorodibenzodioxin inhibits the reaction [[Dexamethasone co-treated with Rosiglitazone co-treated with 1-Methyl-3-isobutylxanthine co-treated with INS1 protein] results in decreased expression of CCN5 mRNA] (PMID 16054899)
- [1-Methyl-3-isobutylxanthine co-treated with Dexamethasone co-treated with INS1 protein] results in increased expression of CCNA2 protein (PMID 25559859)
- Silybin inhibits the reaction [[1-Methyl-3-isobutylxanthine co-treated with Dexamethasone co-treated with INS1 protein] results in increased expression of CCNA2 protein] (PMID 25559859)
- 14-deoxy-11,12-didehydroandrographolide inhibits the reaction [[1-Methyl-3-isobutylxanthine co-treated with Dexamethasone co-treated with INS1 protein] results in increased expression of CCND1 protein] (PMID 30248417)
- [1-Methyl-3-isobutylxanthine co-treated with Dexamethasone co-treated with INS1 protein] results in increased expression of CCND1 protein (PMID 25559859, 30248417)
- 5,7-dihydroxy-2-methyl-8-(4-(3-hydroxy-1-methyl)-piperidinyl)-4H-1-benzopyran-4-one inhibits the reaction [[INS1 protein co-treated with 1-Methyl-3-isobutylxanthine co-treated with Dexamethasone] results in increased expression of CCND1 protein] (PMID 24646949)
- boric acid inhibits the reaction [[Dexamethasone co-treated with 1-Methyl-3-isobutylxanthine co-treated with INS protein] results in decreased expression of CCND1 protein] (PMID 28285642)
- [Dexamethasone co-treated with 1-Methyl-3-isobutylxanthine co-treated with INS protein] results in decreased expression of CCND1 protein (PMID 28285642)
- [Dexamethasone co-treated with Rosiglitazone co-treated with 1-Methyl-3-isobutylxanthine co-treated with INS1 protein] results in decreased expression of CCND1 mRNA (PMID 16054899)
- dorsomorphin inhibits the reaction [14-deoxy-11,12-didehydroandrographolide inhibits the reaction [[1-Methyl-3-isobutylxanthine co-treated with Dexamethasone co-treated with INS1 protein] results in increased phosphorylation of CCND1 protein]] (PMID 30248417)
- [INS1 protein co-treated with 1-Methyl-3-isobutylxanthine co-treated with Dexamethasone] results in increased expression of CCND1 protein (PMID 24646949)
- naringin inhibits the reaction [Dexamethasone results in increased expression of CCND1 mRNA] (PMID 30878453)
- protosappanin B inhibits the reaction [Dexamethasone results in decreased expression of CCND1 protein] (PMID 39986363)
- Silybin inhibits the reaction [[1-Methyl-3-isobutylxanthine co-treated with Dexamethasone co-treated with INS1 protein] results in increased expression of CCND1 protein] (PMID 25559859)
- sodium pentaborate inhibits the reaction [[Dexamethasone co-treated with 1-Methyl-3-isobutylxanthine co-treated with INS protein] results in decreased expression of CCND1 protein] (PMID 28285642)
- 14-deoxy-11,12-didehydroandrographolide inhibits the reaction [[1-Methyl-3-isobutylxanthine co-treated with Dexamethasone co-treated with INS1 protein] results in increased expression of CCNE1 protein] (PMID 30248417)
- [1-Methyl-3-isobutylxanthine co-treated with Dexamethasone co-treated with INS1 protein] results in increased expression of CCNE1 protein (PMID 27475717, 30248417)
- 5,7-dihydroxy-2-methyl-8-(4-(3-hydroxy-1-methyl)-piperidinyl)-4H-1-benzopyran-4-one inhibits the reaction [[INS1 protein co-treated with 1-Methyl-3-isobutylxanthine co-treated with Dexamethasone] results in increased expression of CCNE1 protein] (PMID 24646949)
- andrographolide inhibits the reaction [[1-Methyl-3-isobutylxanthine co-treated with Dexamethasone co-treated with INS1 protein] results in increased expression of CCNE1 protein] (PMID 27475717)
- [INS1 protein co-treated with 1-Methyl-3-isobutylxanthine co-treated with Dexamethasone] results in increased expression of CCNE1 protein (PMID 24646949)
- [1-Methyl-3-isobutylxanthine co-treated with Dexamethasone co-treated with INS1 protein] results in increased expression of CD36 mRNA (PMID 23428407)
- [1-Methyl-3-isobutylxanthine co-treated with Dexamethasone co-treated with INS protein] results in increased expression of CD36 mRNA (PMID 24848799)
- Dexamethasone promotes the reaction [NR3C1 protein binds to CD36 promoter] (PMID 35589016)
- Mifepristone inhibits the reaction [Dexamethasone results in increased expression of CD36 mRNA] (PMID 35589016)
- Mifepristone inhibits the reaction [Dexamethasone results in increased expression of CD36 protein] (PMID 35589016)
- NR3C1 protein affects the reaction [Dexamethasone results in increased expression of CD36 mRNA] (PMID 35589016)
- NR3C1 protein affects the reaction [Dexamethasone results in increased expression of CD36 protein] (PMID 35589016)
- Dexamethasone inhibits the reaction [Lipopolysaccharides results in increased expression of CD40 mRNA] (PMID 22185406)
- Dexamethasone inhibits the reaction [Lipopolysaccharides results in increased expression of CD69 mRNA] (PMID 22185406)
- [Dexamethasone co-treated with Rosiglitazone co-treated with 1-Methyl-3-isobutylxanthine co-treated with INS1 protein] results in increased expression of CDC42 mRNA (PMID 16054899)
- Dexamethasone inhibits the reaction [Lipopolysaccharides results in increased expression of CDC42 mRNA] (PMID 33157413)
- Dexamethasone inhibits the reaction [Bleomycin results in decreased expression of CDH1 mRNA] (PMID 28300665, 28694203)
- Dexamethasone inhibits the reaction [Bleomycin results in decreased expression of CDH1 protein] (PMID 28300665, 28694203)
- Dexamethasone inhibits the reaction [[Ovalbumin co-treated with Particulate Matter] results in decreased expression of CDH1 protein] (PMID 35335934)
- [Dexamethasone co-treated with Rosiglitazone co-treated with 1-Methyl-3-isobutylxanthine co-treated with INS1 protein] results in increased expression of CDH13 mRNA (PMID 16054899)
- Tetrachlorodibenzodioxin inhibits the reaction [[Dexamethasone co-treated with Rosiglitazone co-treated with 1-Methyl-3-isobutylxanthine co-treated with INS1 protein] results in increased expression of CDH13 mRNA] (PMID 16054899)
- Dexamethasone inhibits the reaction [[Ovalbumin co-treated with Particulate Matter] results in increased expression of CDH2 protein] (PMID 35335934)
- 14-deoxy-11,12-didehydroandrographolide inhibits the reaction [[1-Methyl-3-isobutylxanthine co-treated with Dexamethasone co-treated with INS1 protein] results in increased expression of CDK2 protein] (PMID 30248417)
- [1-Methyl-3-isobutylxanthine co-treated with Dexamethasone co-treated with INS1 protein] results in increased expression of CDK2 protein (PMID 27475717, 30248417)
- 5,7-dihydroxy-2-methyl-8-(4-(3-hydroxy-1-methyl)-piperidinyl)-4H-1-benzopyran-4-one inhibits the reaction [[INS1 protein co-treated with 1-Methyl-3-isobutylxanthine co-treated with Dexamethasone] results in increased expression of CDK2 protein] (PMID 24646949)
- [Acrylamide co-treated with 1-Methyl-3-isobutylxanthine co-treated with Dexamethasone co-treated with INS1 protein] results in increased expression of CDK2 protein (PMID 30409764)
- andrographolide inhibits the reaction [[1-Methyl-3-isobutylxanthine co-treated with Dexamethasone co-treated with INS1 protein] results in increased expression of CDK2 protein] (PMID 27475717)
- dorsomorphin inhibits the reaction [14-deoxy-11,12-didehydroandrographolide inhibits the reaction [[1-Methyl-3-isobutylxanthine co-treated with Dexamethasone co-treated with INS1 protein] results in increased phosphorylation of CDK2 protein]] (PMID 30248417)
- [INS1 protein co-treated with 1-Methyl-3-isobutylxanthine co-treated with Dexamethasone] results in increased expression of CDK2 protein (PMID 24646949)
- 5,7-dihydroxy-2-methyl-8-(4-(3-hydroxy-1-methyl)-piperidinyl)-4H-1-benzopyran-4-one inhibits the reaction [[INS1 protein co-treated with 1-Methyl-3-isobutylxanthine co-treated with Dexamethasone] results in increased expression of CDK4 protein] (PMID 24646949)
- [INS1 protein co-treated with 1-Methyl-3-isobutylxanthine co-treated with Dexamethasone] results in increased expression of CDK4 protein (PMID 24646949)
- 14-deoxy-11,12-didehydroandrographolide inhibits the reaction [[1-Methyl-3-isobutylxanthine co-treated with Dexamethasone co-treated with INS1 protein] results in increased expression of CDK6 protein] (PMID 30248417)
- [1-Methyl-3-isobutylxanthine co-treated with Dexamethasone co-treated with INS1 protein] results in increased expression of CDK6 protein (PMID 30248417)
- 5,7-dihydroxy-2-methyl-8-(4-(3-hydroxy-1-methyl)-piperidinyl)-4H-1-benzopyran-4-one inhibits the reaction [[INS1 protein co-treated with 1-Methyl-3-isobutylxanthine co-treated with Dexamethasone] results in increased expression of CDK6 protein] (PMID 24646949)
- dorsomorphin inhibits the reaction [14-deoxy-11,12-didehydroandrographolide inhibits the reaction [[1-Methyl-3-isobutylxanthine co-treated with Dexamethasone co-treated with INS1 protein] results in increased phosphorylation of CDK6 protein]] (PMID 30248417)
- [INS1 protein co-treated with 1-Methyl-3-isobutylxanthine co-treated with Dexamethasone] results in increased expression of CDK6 protein (PMID 24646949)
- 2-(4-morpholinyl)-8-phenyl-4H-1-benzopyran-4-one promotes the reaction [Dexamethasone results in decreased expression of and affects the localization of CDKN1A protein] (PMID 28940008)
- 2-(4-morpholinyl)-8-phenyl-4H-1-benzopyran-4-one promotes the reaction [Dexamethasone results in decreased stability of CDKN1A protein] (PMID 28940008)
- [Acrylamide co-treated with 1-Methyl-3-isobutylxanthine co-treated with Dexamethasone co-treated with INS1 protein] results in decreased expression of CDKN1A protein (PMID 30409764)
- CDKN1A protein affects the reaction [Dexamethasone affects the expression of NFE2L2 protein] (PMID 28940008)
- CDKN1A protein affects the reaction [Dexamethasone results in increased expression of HMOX1 protein] (PMID 28940008)
- Cycloheximide promotes the reaction [Dexamethasone results in decreased expression of CDKN1A protein] (PMID 28940008)
- Dexamethasone results in decreased expression of and affects the localization of CDKN1A protein (PMID 28940008)
- IGF1 protein inhibits the reaction [Dexamethasone results in decreased expression of and affects the localization of CDKN1A protein] (PMID 28940008)
- IGF1 protein inhibits the reaction [Dexamethasone results in decreased stability of CDKN1A protein] (PMID 28940008)
- [1-Methyl-3-isobutylxanthine co-treated with Dexamethasone co-treated with INS1 protein] results in decreased expression of CDKN1B protein (PMID 25559859)
- 5,7-dihydroxy-2-methyl-8-(4-(3-hydroxy-1-methyl)-piperidinyl)-4H-1-benzopyran-4-one inhibits the reaction [[INS1 protein co-treated with 1-Methyl-3-isobutylxanthine co-treated with Dexamethasone] results in decreased expression of CDKN1B protein] (PMID 24646949)
- [Acrylamide co-treated with 1-Methyl-3-isobutylxanthine co-treated with Dexamethasone co-treated with INS1 protein] results in decreased expression of CDKN1B protein (PMID 30409764)
- [INS1 protein co-treated with 1-Methyl-3-isobutylxanthine co-treated with Dexamethasone] results in decreased expression of CDKN1B protein (PMID 24646949)
- Silybin inhibits the reaction [[1-Methyl-3-isobutylxanthine co-treated with Dexamethasone co-treated with INS1 protein] results in decreased expression of CDKN1B protein] (PMID 25559859)
- [Dexamethasone co-treated with Rosiglitazone co-treated with 1-Methyl-3-isobutylxanthine co-treated with INS1 protein] results in increased expression of CDO1 mRNA (PMID 16054899)
- [Tetrachlorodibenzodioxin co-treated with EGF protein] inhibits the reaction [[Dexamethasone co-treated with Rosiglitazone co-treated with 1-Methyl-3-isobutylxanthine co-treated with INS1 protein] results in increased expression of CDO1 mRNA] (PMID 16054899)
- Tetrachlorodibenzodioxin inhibits the reaction [[Dexamethasone co-treated with Rosiglitazone co-treated with 1-Methyl-3-isobutylxanthine co-treated with INS1 protein] results in increased expression of CDO1 mRNA] (PMID 16054899)
- apicidin inhibits the reaction [Dexamethasone results in decreased expression of CDON mRNA] (PMID 27645313)
- [HDAC1 protein co-treated with HDAC2 protein] affects the reaction [Dexamethasone results in decreased expression of CDON mRNA] (PMID 27645313)
- HDAC3 protein affects the reaction [Dexamethasone results in decreased expression of CDON mRNA] (PMID 27645313)
- Valproic Acid inhibits the reaction [Dexamethasone results in decreased expression of CDON mRNA] (PMID 27645313)
- [1-Methyl-3-isobutylxanthine co-treated with Dexamethasone co-treated with INS1 protein] affects the expression of CEBPA mRNA (PMID 27475717)
- [1-Methyl-3-isobutylxanthine co-treated with Dexamethasone co-treated with INS1 protein] results in increased expression of CEBPA mRNA (PMID 23503329, 30409764)
- [1-Methyl-3-isobutylxanthine co-treated with Dexamethasone co-treated with INS1 protein] results in increased expression of CEBPA protein (PMID 25559859, 27475717, 30409764)
- [1-Methyl-3-isobutylxanthine co-treated with Dexamethasone co-treated with INS protein co-treated with Indomethacin] results in increased expression of CEBPA mRNA (PMID 30055130)
- [1-Methyl-3-isobutylxanthine co-treated with Dexamethasone co-treated with INS protein] results in increased expression of CEBPA mRNA (PMID 30721698)
- [1-Methyl-3-isobutylxanthine co-treated with Dexamethasone co-treated with INS protein] results in increased expression of CEBPA protein (PMID 30721698)
- 2-chloro-5-nitrobenzanilide inhibits the reaction [[Dexamethasone co-treated with INS1 protein co-treated with 1-Methyl-3-isobutylxanthine co-treated with perfluorooctanoic acid] results in increased expression of CEBPA mRNA] (PMID 29094436)
- 3,3',4,5'-tetrahydroxystilbene inhibits the reaction [[Dexamethasone co-treated with 1-Methyl-3-isobutylxanthine co-treated with INS protein] results in increased expression of CEBPA mRNA] (PMID 22298784)
- 3,3',4,5'-tetrahydroxystilbene inhibits the reaction [[Dexamethasone co-treated with 1-Methyl-3-isobutylxanthine co-treated with INS protein] results in increased expression of CEBPA protein] (PMID 22298784)
- 3,5,6-trichloro-2-pyridinol promotes the reaction [[Dexamethasone co-treated with 1-Methyl-3-isobutylxanthine co-treated with INS1 protein] results in increased expression of CEBPA mRNA] (PMID 32017950)
- 3,5,6-trichloro-2-pyridinol promotes the reaction [[Dexamethasone co-treated with 1-Methyl-3-isobutylxanthine co-treated with INS1 protein] results in increased expression of CEBPA protein] (PMID 32017950)
- Acrylamide promotes the reaction [[1-Methyl-3-isobutylxanthine co-treated with Dexamethasone co-treated with INS1 protein] results in increased expression of CEBPA mRNA] (PMID 30409764)
- Acrylamide promotes the reaction [[1-Methyl-3-isobutylxanthine co-treated with Dexamethasone co-treated with INS1 protein] results in increased expression of CEBPA protein] (PMID 30409764)
- andrographolide affects the reaction [[1-Methyl-3-isobutylxanthine co-treated with Dexamethasone co-treated with INS1 protein] affects the expression of CEBPA mRNA] (PMID 27475717)
- andrographolide inhibits the reaction [[1-Methyl-3-isobutylxanthine co-treated with Dexamethasone co-treated with INS1 protein] results in increased expression of CEBPA protein] (PMID 27475717)
- [bisphenol A co-treated with 1-Methyl-3-isobutylxanthine co-treated with Dexamethasone co-treated with INS protein] results in increased expression of CEBPA mRNA (PMID 30665118)
- [bisphenol S co-treated with Dexamethasone co-treated with 1-Methyl-3-isobutylxanthine co-treated with INS1 protein] affects the expression of CEBPA protein (PMID 32220626)
